Organism: Escherichia coli (strain SE11)

Sub-pathway: protein N(6)-(lipoyl)lysine from octanoyl-[acyl-carrier-protein]
Step 1 of 2: Octanoyltransferase, gene lipB (ECSE_0697), UniProt B6I139, EC 2.3.1.181
  octanoyl-[ACP] + L-lysyl-[protein] = N(6)-octanoyl-L-lysyl-[protein] + holo-[ACP] + H(+) [RHEA:17665]
  Location: Cytoplasm
  Function: Catalyzes the transfer of endogenously produced octanoic acid from octanoyl-acyl-carrier-protein onto the lipoyl domains of lipoate-dependent enzymes. Lipoyl-ACP can also act as a substrate although octanoyl-ACP is likely to be the physiological substrate.
  Evidence for the pathway: by sequence model
Step 2 of 2: Lipoyl synthase, gene lipA (ECSE_0695), UniProt B6I137, EC 2.8.1.8
  [[Fe-S] cluster scaffold protein carrying a second [4Fe-4S](2+) cluster] + N(6)-octanoyl-L-lysyl-[protein] + 2 oxidized [2Fe-2S]-[ferredoxin] + 2 S-adenosyl-L-methionine + 4 H(+) = [[Fe-S] cluster scaffold protein] + N(6)-[(R)-dihydrolipoyl]-L-lysyl-[protein] + 4 Fe(3+) + 2 hydrogen sulfide + 2 5'-deoxyadenosine + 2 L-methionine + 2 reduced [2Fe-2S]-[ferredoxin] [RHEA:16585]
  Cofactors: [4Fe-4S] cluster
  Location: Cytoplasm
  Function: Catalyzes the radical-mediated insertion of two sulfur atoms into the C-6 and C-8 positions of the octanoyl moiety bound to the lipoyl domains of lipoate-dependent enzymes, thereby converting the octanoylated domains into lipoylated derivatives.
  Evidence for the pathway: by sequence model

Pathway: protein lipoylation via endogenous pathway (protein modification) in Escherichia coli (strain SE11).
